Organism: Homo sapiens
Type: enzyme
EC: 3.1.3.2
Location: Lysosome membrane; Single-pass membrane protein; Lumenal side; Lysosome lumen
General function: Involved in acid phosphatase activity
Domains: Acid_phosphat_A (PF00328)

Reactions:
A phosphate monoester + Water = an alcohol + Phosphate (experimental data)
reaction R00548 (experimental data)

Pathways:
Lysosome (map04142); Riboflavin metabolism (map00740)

Associated metabolites:
Phosphate; Propyl alcohol; 1-Butanol; Isobutanol; 1-Pentanol; 1-Hexanol; Isopropyl alcohol; Water; Flavin mononucleotide; Riboflavin

Gene Ontology:
Biological process: response to organic substance; lysosome organization; skeletal system development; autophagic cell death
Cellular component: lysosomal lumen; cytoplasmic vesicle; lysosomal membrane; integral to membrane; lysosome
Function: catalytic activity; hydrolase activity, acting on ester bonds; hydrolase activity; phosphoric ester hydrolase activity; phosphatase activity; acid phosphatase activity
Molecular function: phosphoprotein phosphatase activity; acid phosphatase activity

References:
PMID 19159218, PMID 15489334, PMID 3191910, PMID 2776754, PMID 2684640, PMID 5410815, PMID 3056714

Protein: Lysosomal acid phosphatase (gene ACP2, UniProt P11117, HMDBP00094, locus 11p12-p11); also called LAP